HTA1 (SGD:S000002633)
Organism: Saccharomyces cerevisiae S288C
Type: Gene Ontology causal activity model

Annotated activities:
- HTA1 has DNA binding [author statement supported by traceable reference: PMID 2275823]
- HTA1 acts in chromatin organization [author statement supported by traceable reference: PMID 2275823]
- HTA1 acts in DNA repair [mutant phenotype: PMID 15781691]
- HTA1 acts in negative regulation of transcription by RNA polymerase II [mutant phenotype: PMID 17526727]
Other statements:
- HTA1 (part of nucleosome) [author statement supported by traceable reference: PMID 2275823]